CQD1 is a mito. inner membrane protein that forms a novel mitochondrial contact site, and is involved in phospholipid homeostasis and mito. organization
GO-CAM causal activity model. Organism: Saccharomyces cerevisiae S288C.

Activities:
1. activity of CQD1 [mutant phenotype: PMID 37073556]
   is causally upstream of or within phospholipid homeostasis [mutant phenotype: PMID 37073556]

2. activity of CQD1 [mutant phenotype: PMID 37073556]
   is causally upstream of or within mitochondrion organization [mutant phenotype: PMID 37073556]

3. activity of CQD1 [no data found: GO_REF:0000015]
Other statements:
- CQD1
- CQD1 (located in mitochondrial inner membrane) [direct assay: PMID 37073556]
- CQD1 (located in mitochondrial inner-outer membrane contact site) [direct assay: PMID 37073556]
- OM14 (located in mitochondrial inner-outer membrane contact site) [physical interaction: PMID 37073556]
- POR1 (located in mitochondrial inner-outer membrane contact site) [physical interaction: PMID 37073556]
- mitochondrion organization
- molecular_function

Gene products: CQD1, OM14, POR1